Gluconeogenesis in Nitrobacter winogradskyi (strain ATCC 25391 / DSM 10237 / CIP 104748 / NCIMB 11846 / Nb-255)

Class: Carbohydrate biosynthesis

Member: Fructose-1,6-bisphosphatase class 1, gene fbp (Nwi_2694), UniProt Q3SP44, EC 3.1.3.11
  beta-D-fructose 1,6-bisphosphate + H2O = beta-D-fructose 6-phosphate + phosphate [RHEA:11064]
  Cofactors: Mg(2+)
  Location: Cytoplasm
  Evidence for the pathway: by sequence model
Member: Phosphoenolpyruvate carboxykinase (ATP), gene pckA (Nwi_0350), UniProt Q3SVS4, EC 4.1.1.49
  oxaloacetate + ATP = phosphoenolpyruvate + ADP + CO2 [RHEA:18617]
  Cofactors: Mn(2+)
  Location: Cytoplasm
  Function: Involved in the gluconeogenesis. Catalyzes the conversion of oxaloacetate (OAA) to phosphoenolpyruvate (PEP) through direct phosphoryl transfer between the nucleoside triphosphate and OAA.
  Evidence for the pathway: by sequence model
